Annexin A7 (gene ANXA7, UniProt P20072, BMDBP02707)

Organism: Bos taurus
Type: enzyme
General function: Translation, ribosomal structure and biogenesis
Specific function: Calcium/phospholipid-binding protein which promotes membrane fusion and is involved in exocytosis.

Associated metabolites:
Calcium